cyclin-dependent kinase inhibitor 1A
KEGG ortholog K06625
Symbol: CDKN1A, P21, CIP1

## Pathways
  Endocrine resistance (map01522)
  Platinum drug resistance (map01524)
  ErbB signaling pathway (map04012)
  HIF-1 signaling pathway (map04066)
  FoxO signaling pathway (map04068)
  Cell cycle (map04110)
  p53 signaling pathway (map04115)
  PI3K-Akt signaling pathway (map04151)
  Cellular senescence (map04218)
  JAK-STAT signaling pathway (map04630)
  Oxytocin signaling pathway (map04921)
  Parathyroid hormone synthesis, secretion and action (map04928)
  Cushing syndrome (map04934)
  Hepatitis C (map05160)
  Hepatitis B (map05161)
  Human cytomegalovirus infection (map05163)
  Human papillomavirus infection (map05165)
  Human T-cell leukemia virus 1 infection (map05166)
  Kaposi sarcoma-associated herpesvirus infection (map05167)
  Epstein-Barr virus infection (map05169)
  Pathways in cancer (map05200)
  Transcriptional misregulation in cancer (map05202)
  Viral carcinogenesis (map05203)
  Proteoglycans in cancer (map05205)
  MicroRNAs in cancer (map05206)
  Colorectal cancer (map05210)
  Renal cell carcinoma (map05211)
  Pancreatic cancer (map05212)
  Endometrial cancer (map05213)
  Glioma (map05214)
  Prostate cancer (map05215)
  Thyroid cancer (map05216)
  Basal cell carcinoma (map05217)
  Melanoma (map05218)
  Bladder cancer (map05219)
  Chronic myeloid leukemia (map05220)
  Small cell lung cancer (map05222)
  Non-small cell lung cancer (map05223)
  Breast cancer (map05224)
  Hepatocellular carcinoma (map05225)
  Gastric cancer (map05226)

## Diseases
  Cervical cancer (H00030)

## Genes in model organisms
  Homo sapiens (human): CDKN1A
  Mus musculus (house mouse): Cdkn1a
  Rattus norvegicus (rat): Cdkn1a
  Danio rerio (zebrafish): cdkn1a, cdkn1d

## Cross-references
  GO: 0004861

## References
  Abbas T and Dutta A. p21 in cancer: intricate networks and multiple activities. Nat Rev Cancer 9:400-14 (2009) doi:10.1038/nrc2657
  Harper JW et al. The p21 Cdk-interacting protein Cip1 is a potent inhibitor of G1 cyclin-dependent kinases. Cell 75:805-16 (1993) PMID:8242751
